A glycan

[Properties]
- Mass: 633.6
- Composition: (Gal)2 (Neu5Ac)1

The glycan described above: (Gal)2 (Neu5Ac)1
KEGG glycan G07070

[Cross-references]
- CCSD
- GlyTouCan: G33226BP
- JCGGDB: JCGG-STR012927
